# CENP-A NAC complex

Organism: Homo sapiens
Source: CORUM
Cell line: HeLa cells
Purification: tandem affinity purification
Reference: PMID 16622419

Assembly of CENP-A NAC complex at centromeres is dependent on CENP-M, CENP-N and CENP-T.

Subunits (7):
- CENPB (centromere protein B): Major centromere autoantigen B
- CENPC (centromere protein C): Centromere protein C
- CENPH (centromere protein H): Centromere protein H
- CENPM (centromere protein M): Centromere protein M
- CENPN (centromere protein N): Centromere protein N
- CENPT (centromere protein T): Centromere protein T
- CENPU (centromere protein U): Centromere protein U

Synonyms: CENP-A nucleosome associated complex
Functions: chromosome, centromeric region; nucleosome assembly; chromosome segregation; mitotic cell cycle checkpoint signaling
